EC 2.7.7.69: GDP-L-galactose/GDP-D-glucose: hexose 1-phosphate guanylyltransferase (BRENDA)
BRENDA pathways: ascorbate metabolism; d-mannose degradation
KEGG pathways: Amino sugar and nucleotide sugar metabolism; Ascorbate and aldarate metabolism; Biosynthesis of secondary metabolites; Fructose and mannose metabolism
MetaCyc pathways: L-ascorbate biosynthesis I (plants, L-galactose pathway); VTC2 cycle; extended VTC2 cycle

Linster, C.L.; Gomez, T.A.; Christensen, K.C.; Adler, L.N.; Young, B.D.; Brenner, C.; Clarke, S.G. Arabidopsis VTC2 encodes a GDP-L-galactose phosphorylase, the last unknown enzyme in the Smirnoff-Wheeler pathway to ascorbic acid in plants (2007), J. Biol. Chem., 282, 18879-18885.
Organisms: Arabidopsis thaliana
Protein: VTC2 (Q8RWE8)
Substrates and products: alpha-D-galactose 1-phosphate + GDP <=> GDP-alpha-D-galactose + phosphate; alpha-D-glucose 1-phosphate + GDP <=> GDP-alpha-D-glucose + phosphate; alpha-D-mannose 1-phosphate + GDP <=> GDP-alpha-D-mannose + phosphate; alpha-L-galactose 1-phosphate + GDP <=> GDP-alpha-L-galactose + phosphate; alpha-L-gulose 1-phosphate + GDP <=> GDP-beta-L-gulose + phosphate; GDP-alpha-D-galactose + phosphate <=> alpha-D-galactose 1-phosphate + GDP; GDP-alpha-D-glucose + phosphate <=> alpha-D-glucose 1-phosphate + GDP; GDP-alpha-D-mannose + phosphate <=> alpha-D-mannose 1-phosphate + GDP; GDP-beta-L-galactose + phosphate <=> GDP + beta-L-galactose 1-phosphate (preferred substrate); GDP-beta-L-gulose + phosphate <=> alpha-L-gulose 1-phosphate + GDP; no substrates: UDP-alpha-D-glucose, UDP-alpha-D-galactose, or ADP-alpha-D-glucose
KM: 0.0044 mM for GDP-alpha-D-glucose (pH 7.5, 26°C); 0.01 mM for GDP-alpha-L-galactose (pH 7.5, 26°C); 0.52 mM for GDP-alpha-D-mannose (pH 7.5, 26°C); 29 mM for alpha-D-glucose 1-phosphate (pH 7.5, 26°C); 45 mM for alpha-L-galactose 1-phosphate (pH 7.5, 26°C); 54 mM for alpha-D-mannose 1-phosphate (pH 7.5, 26°C); 67 mM for alpha-D-galactose 1-phosphate (pH 7.5, 26°C)
kcat: 0.0012 s-1 for alpha-D-mannose 1-phosphate (pH 7.5, 26°C); 0.023 s-1 for alpha-D-galactose 1-phosphate (pH 7.5, 26°C); 0.093 s-1 for GDP-alpha-D-mannose (pH 7.5, 26°C); 6 s-1 for alpha-L-galactose 1-phosphate (pH 7.5, 26°C); 12 s-1 for alpha-D-glucose 1-phosphate (pH 7.5, 26°C); 23 s-1 for GDP-alpha-D-glucose (pH 7.5, 26°C); 64 s-1 for GDP-alpha-L-galactose (pH 7.5, 26°C)
Names used: Vtc2

Linster, C.L.; Adler, L.N.; Webb, K.; Christensen, K.C.; Brenner, C.; Clarke, S.G. A second GDP-L-galactose phosphorylase in Arabidopsis en route to vitamin C. Covalent intermediate and substrate requirements for the conserved reaction (2008), J. Biol. Chem., 283, 18483-18492.
Organisms: Arabidopsis thaliana
Protein: VTC2 (Q8RWE8), VTC5 (Q9FLP9) (VTC2 (Q8RWE8): isoform Vtc2; VTC5 (Q9FLP9): isoform Vtc5)
Natural substrates and products: GDP-beta-L-galactose + phosphate <=> GDP + beta-L-galactose 1-phosphate (enzyme guanylylates a conserved active site His residue with GDP-L-galactose, forming L-galactose 1-phosphate for vitamin C synthesis, and regeneration of the enzyme with phosphate to form GDP)
Substrates and products: alpha-D-glucose 1-phosphate + GDP <=> GDP-alpha-D-glucose + phosphate; alpha-D-mannose 1-phosphate + GDP <=> GDP-alpha-D-mannose + phosphate; alpha-L-galactose 1-phosphate + GDP <=> GDP-alpha-L-galactose + phosphate; GDP-alpha-D-galactose + phosphate <=> GDP + alpha-D-galactose 1-phosphate; GDP-alpha-D-glucose + phosphate <=> alpha-D-glucose 1-phosphate + GDP; GDP-alpha-D-mannose + phosphate <=> alpha-D-mannose 1-phosphate + GDP; GDP-beta-L-galactose + phosphate <=> GDP + beta-L-galactose 1-phosphate (reaction proceeds through a covalent guanylated histidine residue within the histidine triad motif); poor reactivity of hexose 1-phosphates as acceptors
KM: 0.0044 mM for GDP-alpha-D-glucose (pH 7.5, 26°C); 0.0079 mM for GDP-alpha-L-galactose (pH 7.5, 26°C); 0.0083 mM for GDP-alpha-L-galactose (pH 7.5, 26°C); 0.012 mM for GDP-alpha-D-glucose (pH 7.5, 26°C); 0.22 mM for phosphate (presence of GDP-G-glucose, pH 7.5, 26°C); 0.52 mM for GDP-alpha-D-mannose (pH 7.5, 26°C); 0.76 mM for phosphate (presence of GDP-alpha-D-glucose, pH 7.5, 26°C); 1 mM for phosphate (presence of GDP-L-galactose, pH 7.5, 26°C); 1.3 mM for GDP-alpha-D-mannose (pH 7.5, 26°C); 2.4 mM for phosphate (presence of GDP-alpha-L-galactose, pH 7.5, 26°C); 6 mM for alpha-L-galactose 1-phosphate (pH 7.5, 26°C); 10 mM for alpha-D-glucose 1-phosphate (pH 7.5, 26°C); 16 mM for alpha-D-galactose 1-phosphate (pH 7.5, 26°C); 29 mM for alpha-D-glucose 1-phosphate (pH 7.5, 26°C); 45 mM for alpha-D-galactose 1-phosphate (pH 7.5, 26°C)
kcat: 0.024 s-1 for GDP-alpha-D-mannose (pH 7.5, 26°C); 0.093 s-1 for GDP-alpha-D-mannose (pH 7.5, 26°C); 3.8 s-1 for alpha-D-galactose 1-phosphate (pH 7.5, 26°C); 5.8 s-1 for alpha-D-glucose 1-phosphate (pH 7.5, 26°C); 6 s-1 for alpha-D-galactose 1-phosphate (pH 7.5, 26°C); 6 s-1 for alpha-L-galactose 1-phosphate (pH 7.5, 26°C); 9.9 s-1 for GDP-alpha-D-glucose (pH 7.5, 26°C); 12 s-1 for alpha-D-glucose 1-phosphate (pH 7.5, 26°C); 13 s-1 for GDP-alpha-L-galactose (pH 7.5, 26°C); 23 s-1 for GDP-alpha-D-glucose (pH 7.5, 26°C); 27 s-1 for GDP-alpha-L-galactose (pH 7.5, 26°C)
Specific activity: 14.2 µmol/min/mg (pH 7.5, 26°C, substrate GDP-alpha-D-glucose); 15.1 µmol/min/mg (pH 7.5, 26°C, substrate GDP-alpha-L-galactose)
Variants: G224D (less than 0.1% of wild-type activity); H238N (less than 0.1% of wild-type activity); S290F (less than 0.1% of wild-type activity)
Names used: Vtc5

Dowdle, J.; Ishikawa, T.; Gatzek, S.; Rolinski, S.; Smirnoff, N. Two genes in Arabidopsis thaliana encoding GDP-L-galactose phosphorylase are required for ascorbate biosynthesis and seedling viability (2007), Plant J., 52, 673-689.
Organisms: Arabidopsis thaliana
Protein: VTC2 (Q8RWE8), VTC5 (Q9FLP9) (VTC2 (Q8RWE8): isoform Vtc2; VTC5 (Q9FLP9): isoform Vtc5)
Substrates and products: ADP-alpha-D-glucose + phosphate <=> alpha-D-glucose 1-phosphate + ADP (0.1% of the activity with GDP-L-galactose); ADP-alpha-D-glucose + phosphate <=> alpha-D-glucose 1-phosphate + ADP (0.4% of the activity with GDP-L-galactose); alpha-L-galactose 1-phosphate + GDP <=> GDP-alpha-L-galactose + phosphate; GDP-alpha-D-mannose + phosphate <=> alpha-D-mannose 1-phosphate + GDP (0.1% of the activity with GDP-L-galactose); GDP-alpha-D-mannose + phosphate <=> alpha-D-mannose 1-phosphate + GDP (3.7% of the activity with GDP-L-galactose); GDP-beta-L-galactose + phosphate <=> GDP + beta-L-galactose 1-phosphate; UDP-alpha-D-galactose + phosphate <=> alpha-D-galactose 1-phosphate + UDP (0.1% of the activity with GDP-L-galactose); UDP-alpha-D-galactose + phosphate <=> alpha-D-galactose 1-phosphate + UDP (0.2% of the activity with GDP-L-galactose); UDP-alpha-D-glucose + phosphate <=> alpha-D-glucose 1-phosphate + UDP (0.3% of the activity with GDP-L-galactose); UDP-alpha-D-glucose + phosphate <=> alpha-D-glucose 1-phosphate + UDP (2.1% of the activity with GDP-L-galactose)
KM: 0.13 mM for phosphate (pH 7.5, 20°C); 0.25 mM for GDP-alpha-L-galactose (pH 7.5, 20°C); 0.251 mM for phosphate (pH 7.5, 20°C); 0.667 mM for GDP-alpha-L-galactose (pH 7.5, 20°C)
kcat: 2.04 s-1 for GDP-alpha-L-galactose (pH 7.5, 20°C); 2.68 s-1 for GDP-alpha-L-galactose (pH 7.5, 20°C)
Source tissue: leaf (VTC2 expression and GDP-L-galactose phosphorylase activity rapidly increase on transfer to high light, but the activity of other enzymes in the GDP-mannose pathway is little affected. Leaves accumulate more ascorbate after acclimatization to high light intensity)
Variants: construction of isoforms Vtc2/Vtc5 double mutants. Double mutants show growth arrest immediately upon germination and the cotyledons subsequently bleach. Normal growth is restored by supplementation with ascorbate or L-galactose; construction of isoforms Vtc2/Vtc5 double mutants. Double mutants show growth arrest immediately upon germination and the cotyledons subsequently bleach. Normal growth is restored by supplementation with ascorbate or L-galactose. vtc2-1 leaves contain more mannose 6-phosphate than wild-type

Mueller-Moule, P. An expression analysis of the ascorbate biosynthesis enzyme VTC2 (2008), Plant Mol. Biol., 68, 31-41.
Organisms: Arabidopsis thaliana
Protein: isoform Vtc2
Localisation: cytosol (recombinant fusion protein with Yellow Fluorescent Protein); nucleus (recombinant fusion protein with Yellow Fluorescent Protein)
Source tissue: VTC2 gene is expressed in all deveopmental stages, and the mRNA is expressed at a higher level in green tissues than in the root. mRNA expression is strongly induced by exposing dark-grown seedlings to the light; seedling (mRNA expression is strongly induced by exposing dark-grown seedlings to the light)

Wang, L.Y.; Li, D.; Deng, Y.S.; Lv, W.; Meng, Q.W. Antisense-mediated depletion of tomato GDP-L-galactose phosphorylase increases susceptibility to chilling stress (2013), J. Plant Physiol., 170, 303-314.
Organisms: Solanum lycopersicum
Function: malfunction (antisense transgenic tomato plants with about 50% decrease in ascorbate (AsA) content are obtained in order to investigate the role of GGP against chilling stress. The suppression of SlGGP could decrease ascorbate levels and enhance plant sensitivity to chilling stress-induced oxidative stresses)
Localisation: cytoplasm; nucleus
Names used: GDP-L-galactose phosphorylase; SlGGP

Hou, H.M.; Li, H.E.; Gao, M.; Wang, H.; Jiao, C.; Wang, X.P. Expression of a GDP-L-galactose phosphorylase-like gene in a Chinese wild Vitis species induces responses to Erysiphe necator and defense signaling molecules (2013), Genet. Mol. Res., 12, 3830-3844.
Organisms: Vitis pseudoreticulata, Vitis pseudoreticulata Baihe-35-l
Protein: G3LW45 [Vitis pseudoreticulata, Vitis pseudoreticulata Baihe-35-l]
Function: physiological function (upregulating the expression of VTC in cultivar Baihe-35-1 results in a gradual increase in the ascorbic acid concentration of leaves inoculated with Erysiphe necator) [Vitis pseudoreticulata]
Expression: up-regulated (expression is induced by Erysiphe necator and defense signaling molecules, including salicylic acid, methyl jasmonate, and ethephon) [Vitis pseudoreticulata]
Source tissue: fruit (expression at all developmental stages, with the highest level occurring in fruit 35 days after flowering) [Vitis pseudoreticulata]; inflorescence [Vitis pseudoreticulata]; leaf (leaves infected by Erysiphe necator) [Vitis pseudoreticulata]; stem [Vitis pseudoreticulata]; tendril [Vitis pseudoreticulata]
Names used: VTC [Vitis pseudoreticulata]

Wang, L.; Meng, X.; Yang, D.; Ma, N.; Wang, G.; Meng, Q. Overexpression of tomato GDP-L-galactose phosphorylase gene in tobacco improves tolerance to chilling stress (2014), Plant Cell Rep., 33, 1441-1451.
Organisms: Solanum lycopersicum
Protein: GGP (H9D2D6)
Function: physiological function (transgenic tobbacco plants expressing GGP and subjected to chilling stress accumulate less H2O2, demonstrate lower levels of ion leakage and malondialdehyde, and acquire higher net photosynthetic rate, higher maximum photochemical efficiency of PSII, and higher D1 protein content compared with the wild-type plants. The transgenic plants subjected to chilling stress also show higher GDP-L-galactose phosphorylase activity, increased ascorbate content as well as ascorbate peroxidase and oxidizable P700 activities than wild-type plants)
Names used: GGP

Li, J.; Liang, D.; Li, M.; Ma, F. Light and abiotic stresses regulate the expression of GDP-L-galactose phosphorylase and levels of ascorbic acid in two kiwifruit genotypes via light-responsive and stress-inducible cis-elements in their promoters (2013), Planta, 238, 535-547.
Organisms: Actinidia deliciosa, Actinidia eriantha
Protein: GGP (D3JYW8) [Actinidia deliciosa]
Function: physiological function (GGP has a critical role in modulating ascorbate concentrations in kiwifruit species under abiotic stresses) [Actinidia eriantha, Actinidia deliciosa]
Expression: up-regulated (in leaves treated by continuous darkness or light, abscisic acid or methyljasmonate, heat, or a hypoxic environment, there is some correlation between the relative levels of GGP mRNA and ascorbate concentrations. In transformed tobacco plants, activity of the GGP promoter is induced by all of these treatments) [Actinidia eriantha, Actinidia deliciosa]

Broad, R.; Bonneau, J.; Beasley, J.; Roden, S.; Sadowski, P.; Jewell, N.; Brien, C.; Berger, B.; Tako, E.; Glahn, R.; Hellens, R.; Johnson, A. Effect of rice GDP-L-galactose phosphorylase constitutive overexpression on ascorbate concentration, stress tolerance, and iron bioavailability in rice (2020), Front. Plant Sci., 11, 595439 .
Organisms: Oryza sativa Japonica Group
Protein: Os12g0190000 (Q2QWM9) (cv. Nipponbare)
Natural substrates and products: GDP-beta-L-galactose + alpha-D-mannose 1-phosphate -> beta-L-galactose 1-phosphate + GDP-alpha-D-mannose
Function: malfunction (ascorbate concentrations are negligible in both null segregant (NS) and 35S-OsGGP brown rice (BR, unpolished grain), but significantly increased in 35S-OsGGP germinated brown rice (GBR) relative to NS. Foliar ascorbate concentrations are significantly increased in 35S-OsGGP plants in the vegetative growth phase relative to NS, but significantly reduced at the reproductive growth phase and are associated with reduced OsGGP transcript levels. The 35S-OsGGP plants do not display altered salt tolerance at the vegetative growth phase despite having elevated ascorbate concentrations); metabolism (GDP-L-galactose phosphorylase is the rate-limiting enzyme of the L-galactose pathway)
Source tissue: leaf; seedling
Variants: construction of hemizygous and homozygous OsGGP overexpressing plants using the constitutive dual CaMV 35S promoter and Agrobacterium-mediated transformation leading to 5-9fold increased ascorbate concentrations in homozygous plants compared to low amounts in heterozygous and wild-type plants. Phenotype analysis, overview. Ascorbate concentrations are positively correlated with ferritin cn Caco-2 cells exposed to in vitro digests of NS and 35S-OsGGP BR and GBR samples
Cloning: quantitative RT-PCR enzyme expression analysis
Names used: OsGGP; Vtc2

Vidal-Meireles, A.; Neupert, J.; Zsigmond, L.; Rosado-Souza, L.; Kovacs, L.; Nagy, V.; Galambos, A.; Fernie, A.R.; Bock, R.; Toth, S.Z. Regulation of ascorbate biosynthesis in green algae has evolved to enable rapid stress-induced response via the VTC2 gene encoding GDP-L-galactose phosphorylase (2017), New Phytol., 214, 668-681 .
Organisms: Chlamydomonas reinhardtii, Chlamydomonas reinhardtii cw15-325
Protein: CHLRE_13g588150v5 (A0A2K3D0V9) [Chlamydomonas reinhardtii, Chlamydomonas reinhardtii cw15-325]
Natural substrates and products: GDP-alpha-D-glucose + alpha-D-mannose 1-phosphate -> alpha-D-glucose 1-phosphate + GDP-alpha-D-mannose [Chlamydomonas reinhardtii, Chlamydomonas reinhardtii cw15-325]; GDP-beta-L-galactose + alpha-D-mannose 1-phosphate -> beta-L-galactose 1-phosphate + GDP-alpha-D-mannose [Chlamydomonas reinhardtii, Chlamydomonas reinhardtii cw15-325]
Function: malfunction (the VTC2 amiRNA lines grow more slowly, have lower chlorophyll content, and are more susceptible to stress than the control strains. Ascorbate concentrations in VTC2 amiRNA lines are reduced to 10% of wild-type level. In the VTC2 amiRNA lines, the mRNA abundances of APX1 and DHAR1, the main chloroplastic forms, are about 40% lower than in the EV2 control) [Chlamydomonas reinhardtii]; metabolism (Chlamydomonas VTC2 lacks negative feedback regulation by ascorbate in the physiological concentration range. Ascorbate biosynthesis is also highly regulated in Chlamydomonas albeit via mechanisms distinct from those described in land plants. Dependence of Asc biosynthesis on the photosynthetic electron transport chain) [Chlamydomonas reinhardtii]; physiological function (GDP-L-galactose phosphorylase plays a pivotal role in ascorbate biosynthesis. In contrast to plants, there is no circadian regulation of ascorbate biosynthesis, photosynthesis is not required per se for ascorbate biosynthesis, and Chlamydomonas VTC2 lacks negative feedback regulation by ascorbate in the physiological concentration range) [Chlamydomonas reinhardtii]
Expression: up-regulated (expression of the VTC2 gene is rapidly induced by H2O2 and 1O2 resulting in a manifold increase in ascorbate content. The Chlamydomonas reinhardtii cell wall-deficient strain cw15-325 carrying a mutation in the argininosuccinate lyase (ARG7) with the VTC2-specific amiRNA vectors. In the case of the CDS-targeting amiRNA (VTC2-A) construct, 96 arginine-prototrophic colonies are tested by PCR and 89 of them are found to carry the whole amiRNA cassette. For the VTC2 3'-UTR-targeting amiRNA (VTC2-B) construct, 45 of the 96 tested arginine-prototrophic colonies carry the whole amiRNA cassette. Their Asc content shows a strong reduction (at least 80% reduction in 70% of the strains). In the VTC2 amiRNA lines, the mRNA abundances of APX1 and DHAR1, the main chloroplastic forms, are about 40% lower than in the EV2 control. The mutant lines also respond to high-light treatment) [Chlamydomonas reinhardtii]
Variants: Chlamydomonas reinhardtii strain cw15-325 is used as recipient strain for transformation with VTC2 amiRNA. The VTC2 gene encoding GDP-L-galactose phosphorylase is targeted using artificial microRNAs. Upon H2O2 stress, alanine and proline accumulated, whereas the amount of cystine strongly decreases in the VTC2 amiRNA lines. The amounts of aspartic acid, lysine and ornithine are lower in the VTC2 amiRNA lines under control conditions, but these differences are much smaller following H2O2 stress. Changes in the tricarboxylic acid cycle intermediates are also apparent. Following H2O2 treatment, the amount of pyruvic acid and citric acid decreases, but the amounts of malic acid and succinic acid increases in all the lines. Furthermore, the amount of mannose and glycerol-3-phosphate decreases in the VTC2 amiRNA lines. Phenotype analysis, overview [Chlamydomonas reinhardtii]
Cloning: gene VTC2, quantitative RT-PCR enzyme expression analysis [Chlamydomonas reinhardtii]
Names used: GDP-galactose:glucose-1-phosphate guanyltransferase (UniProt) [Chlamydomonas reinhardtii]; Vtc2 [Chlamydomonas reinhardtii]

Alegre, M.L.; Steelheart, C.; Baldet, P.; Rothan, C.; Just, D.; Okabe, Y.; Ezura, H.; Smirnoff, N.; Gergoff Grozeff, G.E.; Bartoli, C.G. Deficiency of GDP-L-galactose phosphorylase, an enzyme required for ascorbic acid synthesis, reduces tomato fruit yield (2020), Planta, 251, 54 .
Organisms: Solanum lycopersicum
Protein: GGP (H9D2D6) (cv. Micro-Tom, lines GGP-5261 and GGP-49C12)
Natural substrates and products: GDP-beta-L-galactose + alpha-D-mannose 1-phosphate -> beta-L-galactose 1-phosphate + GDP-alpha-D-mannose
Function: malfunction (deficiency of GDP-L-galactose phosphorylase reduces tomato fruit yield, the whole fruit biomass accumulation is reduced in mutant lines. The SlGGP1 mutants display decreased concentrations of ascorbate in roots, leaves, flowers, and fruit. The initiation of anthesis is delayed in ggp1 plants but the number of flowers is similar to wild type. The number of fruits is reduced in ggp1 mutants with an increased individual weight. Ethylene production is higher in the mutant lines than wild-type fruit at the breaker and red stages. Effects of source-sink manipulation on fruit yield characteristics, overview); metabolism (GDP-L-galactose phosphorylase (GGP) catalyzes the first step committed to ascorbic acid synthesis. The ascorbate biosynthetic pathway critically participates in tomato development and fruit production); physiological function (GDP-L-galactose phosphorylase is required for ascorbic acid synthesis. Participation of GDP-L-galactose phosphorylase and ascorbate in tomato fruit production and quality)
Source tissue: flower; fruit; leaf; root
Variants: analysis of the phenotype of two SlGGP1-deficient EMS Micro-Tom mutants. Fruits of the ggp1 plants produce more ethylene and show higher firmness and soluble solids content than the wild-type after the breaker stage. Leaf CO2 uptake decreases about 50% in both ggp1 mutants at saturating light conditions; however, O2 production in an enriched CO2 atmosphere is only 19% higher in wild-type leaves. Leaf conductance that is largely reduced in both mutants may be the main limitation for photosynthesis. Ethylene production is higher in the mutant lines than wild-type fruit at the breaker and red stages
Names used: GGP; SlGGP; SlGGP1